Candidate Homo sapiens genes, from OCR of the figure and alias matching: DVL2, ETV4, MYC, CTNNB1, MMP7
Candidate Mus musculus genes, from OCR of the figure and alias matching: Dvl2, Etv4, Myc, Ctnnb1, Mmp7

Caption: HBx induces the oncogenic effects of ETV4 in HCC by regulating DVL2 in transcriptional level, and then influence the Wnt/β-catenin signaling pathway to promote HCC metastasis and invasion.
Paper: HBx increases chromatin accessibility and ETV4 expression to regulate dishevelled-2 and promote HCC progression. Chuqian Zheng, et al. Cell Death Dis. 2022 Feb;13(2):116. PMC8816937, F7
Pathway figure: Schematic diagram showing that the ETV4 functions in HCC metastasis
